gpi prots

Organism: Plasmodium falciparum 3D7
Source: Malaria Parasite Metabolic Pathways (MPMP)

Proteins in the map:
- PF3D7_0621000
